GGT5, gamma-glutamyltransferase 5 (Homo sapiens)

Lipid-related gene in the LIPID MAPS Proteome Database (LMP002268). Gene ID 2687. UniProt P36269.

Synonyms: GGL; GGT 5; GGT-REL; GGTLA1
Alternate names: gamma-glutamyltransferase 5; glutathione hydrolase 5; leukotriene-C4 hydrolase; gamma-glutamyl cleaving enzyme; gamma-glutamyltranspeptidase 5; gamma-glutamyltransferase-like activity 1; gamma-glutamyl transpeptidase-related enzyme; gamma-glutamyl transpeptidase-related protein
Map Location: 22q11.23
EC Number: 2.3.2.2
Summary: This gene is a member of the gamma-glutamyl transpeptidase gene family, and some reports indicate that it is capable of cleaving the gamma-glutamyl moiety of glutathione. The protein encoded by this gene is synthesized as a single, catalytically-inactive polypeptide, that is processed post-transcriptionally to form a heavy and light subunit, with the catalytic activity contained within the small subunit. The encoded enzyme is able to convert leukotriene C4 to leukotriene D4, but appears to have distinct substrate specificity compared to gamma-glutamyl transpeptidase. Alternative splicing results in multiple transcript variants encoding different isoforms. [provided by RefSeq, Oct 2014]
Catalytic Activity: A (5-L-glutamyl)-peptide + an amino acid = a peptide + a 5-L-glutamyl amino acid.
Catalytic Activity: Glutathione + H(2)O = L-cysteinylglycine + L- glutamate.
Catalytic Activity: Leukotriene C(4) + H(2)O = leukotriene D(4) + L-glutamate.
Function: Cleaves the gamma-glutamyl peptide bond of glutathione conjugates, but maybe not glutathione itself. Converts leukotriene C4 (LTC4) to leukotriene D4 (LTD4).
Pathway: Lipid metabolism; leukotriene D4 biosynthesis.
Pathway: Sulfur metabolism; glutathione metabolism.
Ptm: Cleaved by autocatalysis into a large and a small subunit.
Similarity: Belongs to the gamma-glutamyltransferase family.
Subcellular Location: Membrane ; Single-pass type II membrane protein .
Subunit: Heterodimer composed of the light and heavy chains. The active site is located in the light chain (By similarity).
BioCyc pathways: leukotriene biosynthesis
Reactome pathways: Aflatoxin activation and detoxification; Glutathione synthesis and recycling; Synthesis of Leukotrienes (LT) and Eoxins (EX)
GO function: gamma-glutamyltransferase activity (TAS); glutathione hydrolase activity (IEA)
GO process: arachidonic acid metabolic process (TAS); cellular amino acid metabolic process (TAS); glutathione biosynthetic process (IEA); glutathione metabolic process (TAS); inflammatory response (IEA); leukotriene biosynthetic process (ISS); leukotriene metabolic process (TAS); small molecule metabolic process (TAS)
GO component: anchored component of external side of plasma membrane (TAS); integral component of membrane (TAS); plasma membrane (TAS)
Domains: Gamma-glutamyltranspeptidase; Nucleophile aminohydrolases, N-terminal